# ATP-binding cassette sub-family D member 3 (gene ABCD3, UniProt P28288, HMDBP12675); also called 70 kDa peroxisomal membrane protein, PMP70

Organism: Homo sapiens
EC: 3.1.2.-, 7.6.2.-
Specific function: Probable transporter involved in the transport of branched-chain fatty acids and C27 bile acids into the peroxisome; the latter function is a crucial step in bile acid biosynthesis (PubMed:25168382). The nucleotide-binding fold acts as an ATP-binding subunit with ATPase activity (PubMed:11248239).
Domains: ABC_tran (PF00005), ABC_membrane_2 (PF06472)

## Pathways
ABC transporters (map02010); Peroxisome (map04146)

## Associated metabolites
Bile acid

## Gene Ontology
Biological process: response to drug; fatty acid biosynthetic process; response to organic cyclic compound; fatty acid beta-oxidation; very long-chain fatty acid catabolic process; lipid transport; peroxisome organization; long-chain fatty acid import into peroxisome; protein import into peroxisome membrane
Cellular component: integral to membrane; cytosol; mitochondrion; peroxisome; membrane; peroxisomal matrix; peroxisomal membrane; intracellular membrane-bounded organelle
Molecular function: ATP binding; protein homodimerization activity; ATPase activity; ATPase-coupled transmembrane transporter activity; long-chain fatty acid transporter activity; protein self-association

## References
PMID 15489334, PMID 16710414, PMID 19608861, PMID 22814378, PMID 21269460, PMID 24275569, PMID 25944712, PMID 1301993, PMID 1536884, PMID 9521874, PMID 10551832, PMID 10777694, PMID 10704444, PMID 11248239, PMID 25168382